Reaction: S-Adenosyl-L-methionine + Cyanidin 3-O-glucoside <-> S-Adenosyl-L-homocysteine + Peonidin 3-O-glucoside (SABIO-RK)
MetaNetX Reaction: MNXR172049

Vitis vinifera: flavonoid 3',5'-methyltransferase (EC 2.1.1.267), FAOMT (C7AE94). Source: A novel cation-dependent O-methyltransferase involved in anthocyanin methylation in grapevine (PMID 19525322).
  - S-Adenosyl-L-methionine + Cyanidin 3-O-glucoside => S-Adenosyl-L-homocysteine + Peonidin 3-O-glucoside; tissue berry; rate law Michaelis-Menten; recombinant; pH 7.5; concentration(unknown compound) 0.008 mg/ml, kcat 0.09 ± 0.009 s^-1, concentration(Cyanidin 3-O-glucoside) 3e-06 to 0.0005 M, concentration(S-Adenosyl-L-methionine) 0.0001 M, kcat/Km(Cyanidin 3-O-glucoside) 1964 ± 240 M^-1 s^-1, Km(Cyanidin 3-O-glucoside) 4.3e-05 ± 3e-06 M
Vitis vinifera: flavonoid 3',5'-methyltransferase (EC 2.1.1.267), FAOMT (C7AE94). Source: Characterization of a Vitis vinifera cv. Cabernet Sauvignon 3',5'-O-methyltransferase showing strong preference for anthocyanins and glycosylated flavonols (PMID 20580386).
  - Cyanidin 3-O-glucoside + S-Adenosyl-L-methionine => S-Adenosyl-L-homocysteine + Peonidin 3-O-glucoside; tissue berry; cofactor Mg2+; rate law Michaelis-Menten; recombinant; pH 8.5, 49 °C; kcat 2.382 s^-1, concentration(Cyanidin 3-O-glucoside) 0 to 7.6e-05 M, Km(Cyanidin 3-O-glucoside) 7.6e-06 ± 7e-08 M, concentration(Mg2+) 0.007 M, concentration(S-Adenosyl-L-methionine) 0.0005 M, concentration(unknown compound) 8.75e-06 mg/ml, Vmax 8.338e-05 ± 4.43e-06 katal g^-1, kcat/Km(Cyanidin 3-O-glucoside) 3.135e+05 M^-1 s^-1
  - S-Adenosyl-L-methionine + Cyanidin 3-O-glucoside => Peonidin 3-O-glucoside + S-Adenosyl-L-homocysteine; tissue berry; cofactor Mg2+